Organism: Staphylococcus aureus (strain N315)

Sub-pathway: (R)-pantoate from 3-methyl-2-oxobutanoate
Step 1 of 2: 3-methyl-2-oxobutanoate hydroxymethyltransferase, gene panB (SA2392), UniProt P65656, EC 2.1.2.11
  (6R)-5,10-methylene-5,6,7,8-tetrahydrofolate + 3-methyl-2-oxobutanoate + H2O = 2-dehydropantoate + (6S)-5,6,7,8-tetrahydrofolate [RHEA:11824]
  Cofactors: Mg(2+)
  Location: Cytoplasm
  Function: Catalyzes the reversible reaction in which hydroxymethyl group from 5,10-methylenetetrahydrofolate is transferred onto alpha-ketoisovalerate to form ketopantoate.
  Evidence for the pathway: by sequence model

Sub-pathway: beta-alanine from L-aspartate
Step 1 of 1: Aspartate 1-decarboxylase, gene panD (SA2390), UniProt P65665, EC 4.1.1.11
  L-aspartate + H(+) = beta-alanine + CO2 [RHEA:19497]
  Cofactors: pyruvate
  Location: Cytoplasm
  Function: Catalyzes the pyruvoyl-dependent decarboxylation of aspartate to produce beta-alanine.
  Evidence for the pathway: by sequence model

Sub-pathway: (R)-pantothenate from (R)-pantoate and beta-alanine
Step 1 of 1: Pantothenate synthetase, gene panC (SA2391), UniProt P65659, EC 6.3.2.1
  (R)-pantoate + beta-alanine + ATP = (R)-pantothenate + AMP + diphosphate + H(+) [RHEA:10912]
  Location: Cytoplasm
  Function: Catalyzes the condensation of pantoate with beta-alanine in an ATP-dependent reaction via a pantoyl-adenylate intermediate.
  Evidence for the pathway: by sequence model

Pathway: (R)-pantothenate biosynthesis (cofactor biosynthesis) in Staphylococcus aureus (strain N315).
